yra
Bacillus subtilis 168, DBTBS 4.1

Genes
Genes Synonyms Direction Genome position Function COG ID
adhA
+ 2756312..2757361 COG1064R
yraA
+ 2757492..2758001 COG0693R

Operon evidence: Northern blotting (1.8 kb transcript for adhA-yraA, 0.5 kb transcript for yraA)
Reference: Nguyen TT, et al. (2009)

Promoters

Binding factor Regulation Location Absolute position Binding seq.(cis-element) Experimental evidence
SigA Promoter -50:+10 2756189..2756248 TTTTAAAAAACCCTTGCCTTAAAGCAGACTTTAAGGTTTATCGTTATGTTGAAGACACCA Nguyen TT, et al. (2009): 5' RACE
YraB Positive -40:+1 2756199..2756240 CCCTTGCCTTAAAGCAGACTTTAAGGTTTATCGTTATGTTGA Nguyen TT, et al. (2009): GS DB
SigM Promoter ND ND ND Thackray PD, et al. (2003): RG

Terminator

Terminator sequence Absolute position Position from stop codon Free energy [kcal/mol] Downstream of
TTAAAATAACAAGAAGGCACAGACTGTTCGGGTCTGTGCCTTTTTTAAAATTAAG
               >>>>>>>>>>     <<<<<<<<<<
2758008..2758032
7..31
-20.8
yraA
